1-tetradecanoyl-sn-glycero-3-phospho-(1'-sn-glycerol) + (9Z)-octadecenoyl-CoA = 1-tetradecanoyl-2-(9Z-octadecenoyl)-sn-glycero-3-phospho-(1'-sn-glycerol) + CoA
Rhea reaction RHEA:37643

Left side:
- 1-tetradecanoyl-sn-glycero-3-phospho-(1'-sn-glycerol) [1-tetradecanoyl-sn-glycero-3-phospho-(1'-sn-glycerol)(1−)]: CHEBI:72826; formula C20H40O9P, charge -1; SMILES CCCCCCCCCCCCCC(=O)OC[C@@H](O)COP(=O)([O-])OC[C@@H](O)CO
- (9Z)-octadecenoyl-CoA [oleoyl-CoA(4−)]: CHEBI:57387; formula C39H64N7O17P3S, charge -4; SMILES CCCCCCCC/C=C\CCCCCCCC(=O)SCCNC(=O)CCNC(=O)[C@H](O)C(C)(C)COP(=O)([O-])OP(=O)([O-])OC[C@H]1O[C@@H](n2cnc3c(N)ncnc32)[C@H](O)[C@@H]1OP(=O)([O-])[O-]
Right side:
- 1-tetradecanoyl-2-(9Z-octadecenoyl)-sn-glycero-3-phospho-(1'-sn-glycerol) [1-myristoyl-2-oleoyl-sn-glycero-3-phosphatidylglycerol(1−)]: CHEBI:75161; formula C38H72O10P, charge -1; SMILES CCCCCCCC/C=C\CCCCCCCC(=O)O[C@H](COC(=O)CCCCCCCCCCCCC)COP(=O)([O-])OC[C@@H](O)CO
- CoA [coenzyme A(4−)]: CHEBI:57287; formula C21H32N7O16P3S, charge -4; SMILES CC(C)(COP(=O)([O-])OP(=O)([O-])OC[C@H]1O[C@@H](n2cnc3c(N)ncnc32)[C@H](O)[C@@H]1OP(=O)([O-])[O-])[C@@H](O)C(=O)NCCC(=O)NCCS
Reaction SMILES (left to right): CCCCCCCCCCCCCC(=O)OC[C@@H](O)COP(=O)([O-])OC[C@@H](O)CO.CCCCCCCC/C=C\CCCCCCCC(=O)SCCNC(=O)CCNC(=O)[C@H](O)C(C)(C)COP(=O)([O-])OP(=O)([O-])OC[C@H]1O[C@@H](N2C=NC3=C2N=CN=C3N)[C@H](O)[C@@H]1OP(=O)([O-])[O-]>>CCCCCCCC/C=C\CCCCCCCC(=O)O[C@H](COC(=O)CCCCCCCCCCCCC)COP(=O)([O-])OC[C@@H](O)CO.CC(C)(COP(=O)([O-])OP(=O)([O-])OC[C@H]1O[C@@H](N2C=NC3=C2N=CN=C3N)[C@H](O)[C@@H]1OP(=O)([O-])[O-])[C@@H](O)C(=O)NCCC(=O)NCCS
Status: approved, chemically balanced.
Specific form of: 1-acyl-sn-glycero-3-phospho-(1'-sn-glycerol) + an acyl-CoA = a 1,2-diacyl-sn-glycero-3-phospho-(1'-sn-glycerol) + CoA (RHEA:33203)

Enzymes curated in Swiss-Prot (4 proteins, 4 organisms):
- Homo sapiens (Human): LCLAT1, Lysocardiolipin acyltransferase 1 (Q6UWP7; physiological direction left-to-right; experimental; PMID:19075029)
- Danio rerio (Zebrafish) (Brachydanio rerio): lclat1, Lysocardiolipin acyltransferase 1 (Q6NYV8; physiological direction left-to-right; by similarity)
- Gallus gallus (Chicken): LCLAT1, Lysocardiolipin acyltransferase 1 (Q5F3X0; physiological direction left-to-right; by similarity)
- Mus musculus (Mouse): Lclat1, Lysocardiolipin acyltransferase 1 (Q3UN02; physiological direction left-to-right; by similarity)

Literature: PMID:19075029
